HIR3 (SGD:S000003901)
GO-CAM causal activity model. Organism: Saccharomyces cerevisiae S288C.

Annotated activities:
- HIR3 acts in transcription elongation by RNA polymerase II [PMID 16449659]
- HIR3 acts in chromatin organization [PMID 16264190]
- HIR3 acts in negative regulation of transcription by RNA polymerase II (part of G1/S transition of mitotic cell cycle; input HTA1; input HTB1) [PMID 1406694]
- HIR3 has transcription corepressor activity [PMID 9001207]
Other statements:
- HIR3 (contributes to DNA binding) [PMID 16264190]
- HIR3 (contributes to nucleosome binding) [PMID 16264190]
- HIR3 (located in nucleus) [PMID 9001207]
- HIR3 (part of HIR complex) [PMID 16264190]